A logical model


Species
- Nodal_In: levels 0-3; fixed. Nodal now has 2 levels in order to better represent the decreasing in this morphogen between the Ventral zone (where it is produced) and the Ciliary/Dorsal zones (where it difuses). See Nodal (output)
- Lefty_In: levels 0-1; fixed. Lefty represses Nodal when it is present at low level of expression (in the ciliary region in WT). At high dose of Nodal (Nodal:2 in ventral region after specification), lefty cannot repress it. See Lefty (output)
- Panda: levels 0-1. In the early stage, Panda constrains Nodal expression. In a Panda KO, Nodal is expressed everywhere in the early stage. Haillot E, Molina MD, Lapraz F, Lepage T (2015) The Maternal Maverick/GDF15-like TGF-β Ligand Panda Directs Dorsal-Ventral Axis Formation by Restricting Nodal Expression in the Sea Urchin Embryo. PLOS Biology 13(9): e1002247. https://doi.org/10.1371/journal.pbio.1002247
- Bmp2_4_In: levels 0-2; fixed. See bmp2-4 (output)
- Chordin_In: levels 0-2; fixed. See chordin (output)
- Tolloid_In: levels 0-1; fixed. Tolloid (BMP1). Protease. Activity required at the dorsal area, but expressed ubiquitously at an early stage. Degrades Chordin which inhibits Alk1/2/3/6 signalling. Represented by a direct positive activation by tolloid onto ALK1/2/3/6, but remember that it acts on Chordin. Lapraz F, Besnardeau L, Lepage T (2009) Patterning of the Dorsal-Ventral Axis in Echinoderms: Insights into the Evolution of the BMP-Chordin Signaling Network. PLOS Biology 7(11): e1000248. https://doi.org/10.1371/journal.pbio.1000248
- Admp1_In: levels 0-1; fixed. See admp1 (output)
- Admp2_Trans: levels 0-1. ADMP2 is produced by admp2 is not an input, allowing for simulations where it starts with being present (value 1) and then slowly fades away (tends to 0).
- Wnt_In: levels 0-1; fixed. Wnt is active in the vegetative pole. It induces Admp2 expression through the Frizzled receptor(s).
- Alk4_5_7: levels 0-2. ALK= Activin-like Kinases. Type I receptor of Nodal ligand. Have a serine-threonine kinase activity to activate Smad2-3. ALK function (active/inactive) depends on which from Lefty or Nodal gets the upper hand. WT suppose Lefty > Nodal. Massagué, J., and Chen, Y.-G. (2000). Controlling TGF-β signaling. Genes & Development 14, 627–644. #Alk takes a level 1 for expression in WT condition, but can reach a higher level of expression in case of an injection of Nodal #(simulated by overexpression). In this case, Alk is activated regardless of the presence of Lefty nor Panda.
- Smad2_3_4: levels 0-2. SMAD=combination of two homologous proteins SMA+MAD. Intracellular component that transduce Nodal signalling into the nucleus by being phosphorylated by active Alk receptors. May require several Smad, Co-Smad and Co-factors. Receptor substrate. Transcriptional regulator. Competes for Smad4 with Smad1/5/8. Massagué, J., and Chen, Y.-G. (2000). Controlling TGF-β signaling. Genes & Development 14, 627–644. #Smad is activated at level 1 in WT, but can reach a level 2 if the upstream cascade is overexpressed.
- Nodal: levels 0-2. Member of the TGF-beta family. Governs the specification of the Ventral region and activate the expression of the signalling cascade for the Dorsal region (repressed locally but also exported in the Dorsal region). Molina, M.D., de Crozé, N., Haillot, E., and Lepage, T. (2013). Nodal: Master And Commander Of The Dorsal-Ventral And Left-Right Axes In The Sea Urchin Embryo. Curr. Opin. Genet. Dev. 23, 445–453.
- Bmp2_4: levels 0-2. Member of the TGF-Beta family. Paracrine factor. Highly diffusible. Ligand. Gilbert, S.F. (2014). Developmental biology (Sunderland, MA, USA: Sinauer Associates, Inc., Publishers). # Bmp2-4 can takes four different levels in the input : # 0 if inactive # 1 if active at low level (requires admp1 to trigger Alk1_2_3_6) # 2 if active at high level (can trigger Alk1_2_3_6 without the help of admp1) # 3 if extremely activated (by injection of mRNA for example)
- Lefty: levels 0-1. Member of the TGFbeta family. Diffusible (faster than Nodal). Long range Nodal antagonist. Competitive binding to the receptors ActRIIA and ActRIIB. Monomeric. Feedback inhibitor of Nodal signalling. Reaction-diffusion mechanism. Saijoh, Y., Adachi, H., Sakuma, R., Yeo, C.-Y., Yashiro, K., Watanabe, M., Hashiguchi, H., Mochida, K., Ohishi, S., Kawabata, M., et al. (2000). Left–Right Asymmetric Expression of lefty2 and nodal Is Induced by a Signaling Pathway that Includes the Transcription Factor FAST2. Molecular Cell 5, 35–47. Sakuma, R., Ohnishi Yi, Y., Meno, C., Fujii, H., Juan, H., Takeuchi
- Chordin: levels 0-2. Paracrine factor. Antagonist of BMP. In extracellular space, binds directly to BMP2-4 by cysteine rich modules to prevents its complexing with the receptors. Complexing can be cleaved by metalloprotease Tolloid (Bmp1), freeing Bmp2/4 from Chordin in the dorsal area. Larraín, J., Bachiller, D., Lu, B., Agius, E., Piccolo, S., and De Robertis, E.M. (2000). BMP-binding modules in chordin: a model for signalling regulation in the extracellular space. Development 127, 821–830.
- Admp1: levels 0-1. ADMP=Anti-Dorsalizing morphogenis protein. Ligand part of the BMP family. ADMP1 is expressed on the ventral side (activated by Smad2), but repressed on the dorsal side (by Smad1) when signal from Bmp2/4 is sufficient (level 2). Morphogen/expander relationship between E=ADMP1 and M=BMP2/4. See Averbukh et al. (2014) for an example between dpp/pentagon. In BMP2/4 KO, ADMP1 cannot compensate. ADMP1 overexpression by RNA injection is only temporary. A strong but non-lasting effect is observed on Alk1/2/3/6. Inna Averbukh, Danny Ben-Zvi, Siddhartha Mishra, Naama Barkai (2014). Scaling morphogen gra
- Goosecoid: levels 0-1. Organizer gene. Transcriptional repressor. Homeobox gene. Angerer, L.M., Oleksyn, D.W., Levine, A.M., Li, X., Klein, W.H., and Angerer, R.C. (2001). Sea urchin goosecoid function links fate specification along the animal-vegetal and oral-aboral embryonic axes. Development 128, 4393–4404. Molina, M.D., de Crozé, N., Haillot, E., and Lepage, T. (2013). Nodal: master and commander of the dorsal–ventral and left–right axes in the sea urchin embryo. Current Opinion in Genetics & Development 23, 445–453.
- FoxA: levels 0-1. FOX=Forkhead Transcription Factor. Important in rendoderm and stomodeum specification. Oliveri, P., Walton, K.D., Davidson, E.H., and McClay, D.R. (2006). Repression of mesodermal fate by foxa, a key endoderm regulator of the sea urchin embryo. Development 133, 4173–4181. Tu, Q., Brown, C.T., Davidson, E.H., and Oliveri, P. (2006). Sea urchin Forkhead gene family: phylogeny and embryonic expression. Dev. Biol. 300, 49–62.
- Brachyury: levels 0-1. Transcription factor, T-box type. Acts during mesoderm specification. Gilbert, S.F. (2014). Developmental biology (Sunderland, MA, USA: Sinauer Associates, Inc., Publishers).
- onecut: symbol Onecut; levels 0-1. Protein containing a cut domain and an homeodomain. Trancriptional regulator. DNA binding by motif recognition. Nguyen, D.N., Rohrbaugh, M., and Lai, Z. (2000). The Drosophila homolog of Onecut homeodomain proteins is a neural-specific transcriptional activator with a potential role in regulating neural differentiation. Mech. Dev. 97, 57–72.
- FGFA: levels 0-1. Member of the FGF family. FGF= Fibroblast Growth Factors. Paracrine factors regulating cell proliferation and differenciation. Involved in the regulation of the morphogenesis of the skeleton. Rottinger, E., Saudemont, A., Duboc, V., Besnardeau, L., McClay, D., and Lepage, T. (2007). FGF signals guide migration of mesenchymal cells, control skeletal morphogenesis and regulate gastrulation during sea urchin development. Development 135, 353–365.
- Repressor_R1: levels 0-1. Unknown Repressor. Allow the indirect induction of brachyury and FoxA by the transcriptional repressor goosecoid. Molina, M.D., de Crozé, N., Haillot, E., and Lepage, T. (2013). Nodal: master and commander of the dorsal–ventral and left–right axes in the sea urchin embryo. Current Opinion in Genetics & Development 23, 445–453.
- Alk1_2_3_6: levels 0-2. ALK= Activin-like Kinases. Type I receptor of BMP ligand like bmp2-4 and amdp1. Have a serine-threonine kinase activity to activate Smad1-8. ALK function (active/inactive) depends on which from Chordin or bmp2-4 gets the upper hand. WT suppose Chordin > bmp2-4. ADMP1 is not sufficient alone to stimulate it. Massagué, J., and Chen, Y.-G. (2000). Controlling TGF-β signaling. Genes & Development 14, 627–644. # Alk is active at level 1 in WT situation, meaning bmp is present at high level or present with admp1. Also, if chordin is present, Alk is activated only of tolloid is degrading chordin. # A
- Smad1_4_5_8: levels 0-2. SMAD=combination of two homologous proteins SMA+MAD. Intracellular component that transduce BMP signalling into the nucleus by being phosphorylated by active Alk receptors. May require several Smad, Co-Smad and Co-factors. Receptor substrate. Transcriptional regulator. Competes for Smad4 with Smad2/3. Massagué, J., and Chen, Y.-G. (2000). Controlling TGF-β signaling. Genes & Development 14, 627–644. #Smad is activated at level 1 in WT, but can reach a level 2 if the upstream cascade is overexpressed. # Smad1_4_5_8 is activated in WT condition at level 2. In this case, it can activate the total
- Tbx2_3: levels 0-1. Codes for T-box proteins that regulate activity of other genes by binding to specific region of DNA. Transcription factor. Tbx2-3 governs EMT=Epithelial-Mesenchymal Transition. Gilbert, S.F. (2014). Developmental biology (Sunderland, MA, USA: Sinauer Associates, Inc., Publishers).
- Smad6: levels 0-1. Co-Smad. required by Smads to regulate transcription inside the nucleus. Massagué, J., and Chen, Y.-G. (2000). Controlling TGF-β signaling. Genes & Development 14, 627–644.
- IrxA: levels 0-1. Cluster of 3 Irx genes. IRX= Iroquoit Gene Family. Encodes homeoproteins. PLays a role in specification of territories and development of patterns. Act via protein-protein interaction Gómez-Skarmeta, J.L., and Modolell, J. (2002). Iroquois genes: genomic organization and function in vertebrate neural development. Current Opinion in Genetics & Development 12, 403–408.
- Admp2: levels 0-1. ADMP=Anti-Dorsalizing morphogenis protein. Ligand part of the BMP family. ADMP2 is expressed both in the border ectoderm (following Wnt signalling, propagating to the dorsal area, activating the dorsal pathway) and dorsally in a positive feedback loop down stream of BMP signalling. (Note: This is unusual, ADMP are in general repressed by BMP signalling). Gaviño, M.A., and Reddien, P.W. (2011). A Bmp/Admp Regulatory Circuit Controls Maintenance and Regeneration of Dorsal-Ventral Polarity in Planarians. Current Biology 21, 294–299.
- Frz: levels 0-1. Frizzled Receptor for Wnt ligands. Activates admp2 gene.
- Glypican5: levels 0-1
- Univin: levels 0-1

Logical rules
- Panda: otherwise 0
- Admp2_Trans: otherwise 0
- Alk4_5_7: level 1 if Nodal_In = 1 and Lefty_In = 0 and Panda = 0 and Univin = 1 or Nodal_In = 2 and Panda = 0 and Univin = 1; level 2 if Nodal_In = 3 and Univin = 1; otherwise 0
   inputs: Nodal_In (activates), Lefty_In (inhibits), Panda (inhibits), Univin (activates)
- Smad2_3_4: level 1 if Alk4_5_7 = 1 and Smad1_4_5_8 = 0 and Smad6 = 0; level 2 if Alk4_5_7 = 2; otherwise 0
   inputs: Alk4_5_7 (activates), Smad1_4_5_8 (inhibits), Smad6 (inhibits)
- Nodal: level 2 if Smad2_3_4 >= 1; otherwise 0
   inputs: Smad2_3_4 (activates)
- Bmp2_4: level 1 if Smad2_3_4 = 1; level 2 if Smad2_3_4 = 2; otherwise 0
   inputs: Smad2_3_4 (activates)
- Lefty: level 1 if Smad2_3_4 >= 1; otherwise 0
   inputs: Smad2_3_4 (activates)
- Chordin: level 2 if Smad2_3_4 >= 1; otherwise 0
   inputs: Smad2_3_4 (activates)
- Admp1: level 1 if Smad2_3_4 >= 1 and Smad1_4_5_8 = 0; otherwise 0
   inputs: Smad2_3_4 (activates), Smad1_4_5_8 (inhibits)
- Goosecoid: level 1 if Smad2_3_4 >= 1; otherwise 0
   inputs: Smad2_3_4 (activates)
- FoxA: level 1 if FoxA = 0 and Brachyury = 1 and Repressor_R1 = 0 or FoxA = 1 and Repressor_R1 = 0; otherwise 0
   inputs: FoxA (activates), Brachyury (activates), Repressor_R1 (inhibits)
- Brachyury: level 1 if FoxA = 0 and Repressor_R1 = 0 or FoxA = 1; otherwise 0
   inputs: FoxA (activates), Repressor_R1 (inhibits)
- onecut: level 1 if Smad2_3_4 = 0 and Goosecoid = 0 and IrxA = 0; otherwise 0
   inputs: Smad2_3_4 (inhibits), Goosecoid (inhibits), IrxA (inhibits)
- FGFA: level 1 if Smad2_3_4 = 0 and Smad1_4_5_8 <= 1; otherwise 0
   inputs: Smad2_3_4 (inhibits), Smad1_4_5_8 (inhibits)
- Repressor_R1: level 1 if Goosecoid = 0; otherwise 0
   inputs: Goosecoid (inhibits)
- Alk1_2_3_6: level 1 if Bmp2_4_In = 0 and Chordin_In = 0 and Admp2_Trans = 1 or Bmp2_4_In = 0 and Chordin_In = 1 and Tolloid_In = 1 and Admp2_Trans = 1 or Bmp2_4_In = 1 and Chordin_In = 0 and Admp1_In = 0 and Admp2_Trans = 1 or Bmp2_4_In = 1 and Chordin_In = 0 and Admp1_In = 1 or Bmp2_4_In = 1 and Chordin_In = 1 and Tolloid_In = 1 and Admp1_In = 0 and Admp2_Trans = 1 or Bmp2_4_In = 1 and Chordin_In = 1 and Tolloid_In = 1 and Admp1_In = 1; level 2 if Bmp2_4_In = 2; otherwise 0
   inputs: Bmp2_4_In (activates), Chordin_In (inhibits), Tolloid_In (activates), Admp1_In (activates), Admp2_Trans (activates)
- Smad1_4_5_8: level 1 if Smad2_3_4 = 2 and Alk1_2_3_6 = 2; level 2 if Smad2_3_4 = 0 and Alk1_2_3_6 >= 1 or Smad2_3_4 = 1 and Alk1_2_3_6 = 2; otherwise 0
   inputs: Smad2_3_4 (inhibits), Alk1_2_3_6 (activates)
- Tbx2_3: level 1 if Smad1_4_5_8 = 2; otherwise 0
   inputs: Smad1_4_5_8 (activates)
- Smad6: level 1 if Smad1_4_5_8 <= 1 and Tbx2_3 = 1 or Smad1_4_5_8 = 2; otherwise 0
   inputs: Smad1_4_5_8 (activates), Tbx2_3 (activates)
- IrxA: level 1 if Tbx2_3 = 1; otherwise 0
   inputs: Tbx2_3 (activates)
- Admp2: level 1 if Smad1_4_5_8 <= 1 and Frz = 1 or Smad1_4_5_8 = 2; otherwise 0
   inputs: Smad1_4_5_8 (activates), Frz (activates)
- Frz: level 1 if Wnt_In = 1; otherwise 0
   inputs: Wnt_In (activates)
- Glypican5: level 1 if Smad1_4_5_8 = 2; otherwise 0
   inputs: Smad1_4_5_8 (activates)
- Univin: level 1 if Smad1_4_5_8 <= 1; otherwise 0
   inputs: Smad1_4_5_8 (inhibits)

This is Floc'hlay2020 - SeaUrchin_model_ginsim (SBML model, repository sybila/biodivine-boolean-models).